Organism: Homo sapiens

Regulation collected from pathway and interaction resources:
SGK1 (Serine/threonine-protein kinase Sgk1) activates [this gene product] [REACH, RLIMS-P, SIGNOR, Sparser, dbPTM, iPTMnet; PMID 15888551, 21054167, 27517916]
MAST2 (Microtubule-associated serine/threonine-protein kinase 2) inhibits (majority of sources) or activates [this gene product] [DOMINO, HPRD, Lit-BM-17, SIGNOR, SPIKE, Wang; PMID 16159897]
NHERF2 (Na(+)/H(+) exchange regulatory cofactor NHE-RF2) inhibits [this gene product] [HPRD, Wang; PMID 9748260]
PRKAA1+PRKAA2+PRKAB1+PRKAB2+PRKAG1+PRKAG2+PRKAG3 complex inhibits [this gene product] [SIGNOR; PMID 38047302]
Signalling regulators without a cited paper, each activates [this gene product]: EDN1, EDNRB, EZR, ROCK1, ROCK2 [Wang]
Signalling regulators without a cited paper, each acts on [this gene product]: RPS6KA3 [PhosphoSite, iPTMnet]
SP1 (Transcription factor Sp1) induces transcription of [this gene product] [ExTRI, HTRI, HTRIdb, SIGNOR, DoRothEA confidence D; PMID 11841999, 12464626, 16464174, 16760259, 17540780, 19064501, 19303862, 21600882]
SP3 (Transcription factor Sp3) induces transcription of [this gene product] [DoRothEA-A, ExTRI, HTRI, HTRIdb, RegNetwork, SIGNOR, TRED, DoRothEA confidence A; PMID 12464626, 16464174, 16760259, 17344314, 17540780, 19064501, 19303862]
EGR1 (Early growth response protein 1) induces transcription of [this gene product] [DoRothEA-A, ExTRI, HTRI, HTRIdb, PAZAR, SIGNOR, TRRUST, DoRothEA confidence A; PMID 16464174, 21537610, 21600882]
STAT3 (Signal transducer and activator of transcription 3) induces transcription of [this gene product] [ExTRI, GEREDB, NTNU.Curated; PMID 17276988, 19064501]
MYC (Myc proto-oncogene protein) regulates transcription of [this gene product] [HTRIdb; PMID 18414489]
Transcription factors without a cited paper, each regulates transcription of [this gene product]: CDX2 [TFe, DoRothEA confidence A]
Phosphorylation at Ser555 by PRKAG2 [SIGNOR; PMID 38047302]; PRKAG1 [SIGNOR; PMID 38047302]; PRKAG3 [SIGNOR; PMID 38047302]; PRKAA1 [SIGNOR; PMID 38047302]; PRKAB1 [SIGNOR; PMID 38047302]; PRKAB2 [SIGNOR; PMID 38047302]; PRKAA2 [SIGNOR; PMID 38047302]
Phosphorylation at Ser563 by PRKAG2 [SIGNOR; PMID 38047302]; PRKAG1 [SIGNOR; PMID 38047302]; PRKAG3 [SIGNOR; PMID 38047302]; PRKAA1 [SIGNOR; PMID 38047302]; PRKAB1 [SIGNOR; PMID 38047302]; PRKAB2 [SIGNOR; PMID 38047302]; PRKAA2 [SIGNOR; PMID 38047302]
Phosphorylation at Ser663 by SGK1 [REACH, RLIMS-P, SIGNOR, Sparser, dbPTM; PMID 15888551, 21054167, 27517916]; RPS6KA3 [PhosphoSite]
Binding partners, no direction known: CHP1 [HINT, IntAct; PMID 12576672, 35613257]; LRP2 [HPRD, SPIKE; PMID 10364184, 16713569]

Intercellular roles and location: cell surface, intracellular, plasma membrane, receptor, transmembrane, transporter
NetPath pathways: Gastrin

Target: SLC9A3
Identifier: P48764
Protein name: Sodium/hydrogen exchanger 3